Organism: Chlamydia trachomatis serovar A (strain ATCC VR-571B / DSM 19440 / HAR-13)

Member: Phosphate acyltransferase, gene plsX (CTA_0883), UniProt Q3KKN0, EC 2.3.1.274
  a fatty acyl-[ACP] + phosphate = an acyl phosphate + holo-[ACP] [RHEA:42292]
  Location: Cytoplasm
  Evidence for the pathway: by sequence model

Pathway: phospholipid metabolism (lipid metabolism) in Chlamydia trachomatis serovar A (strain ATCC VR-571B / DSM 19440 / HAR-13).
